Pathway: S-adenosyl-L-methionine biosynthesis
Organism: Magnetococcus marinus (strain ATCC BAA-1437 / JCM 17883 / MC-1)

Class: Amino-acid biosynthesis

Sub-pathway: S-adenosyl-L-methionine from L-methionine
Step 1 of 1: S-adenosylmethionine synthase, gene metK (Mmc1_3332), UniProt A0LCX5, EC 2.5.1.6
  L-methionine + ATP + H2O = S-adenosyl-L-methionine + phosphate + diphosphate [RHEA:21080]
  Cofactors: Mg(2+), K(+)
  Location: Cytoplasm
  Function: Catalyzes the formation of S-adenosylmethionine (AdoMet) from methionine and ATP. The overall synthetic reaction is composed of two sequential steps, AdoMet formation and the subsequent tripolyphosphate hydrolysis which occurs prior to release of AdoMet from the enzyme.
  Evidence for the pathway: by sequence model
